The H+- or Na+-translocating Bacterial Flagellar Motor/ExbBD Outer Membrane Transport Energizer (Mot/Exb) Superfamily (TC 1.A.30)
============================================================

Transporter Classification Database family. Class 1: Channels/Pores; subclass 1.A: α-Type Channels.

The Mot-Exb Superfamily consists of six distant families, each probably with a distinct physiological function, although all may function as H+/Na+ channels, driving an energy-requiring process. For example, flagellar motors of marine bacteria Halomonas are driven by both protons and sodium ions (Kita-Tsukamoto et al. 2004). The MotAB family energizes bacterial flagellar rotation while the ExbBD family energizes accumulation of large molecules (i.e. iron-siderophores, vitamin B12, DNA from phage, and colicins) from the external medium across the outer Gram-negative bacterial membrane into the periplasm. The AglRS system powers gliding motility while the SilAB systems energize gian adhesin export. The function of a 5th family (TC# 1.A.30.5) is not known, but the ZorAB systems have been reported to function as parts of antiphage defense systems. The pmf (or smf) is probably the driving force in all cases. MotAB and PomAB are homologous to ExbBD and TolQR. MotAB of E. coli, the stator, is known to form a proton channel. This stator is composed of MotA and MotB proteins, which form a hetero-hexameric complex with a stoichiometry of four MotA and two MotB molecules. MotA can form a tetramer in the absence of MotB (Takekawa et al. 2016). Ion binding residues for Na+ flow in the stator complex of the Vibrio flagellar motor have been identified (Onoue et al. 2019). The structure and dynamics of the bacterial flagellum have been reviewed (Nakamura and Minamino 2019). The flagellar motor, which structurally resembles an artificial motor, is embedded within the cell envelop and spins at several hundred revolutions per second (Morimoto and Minamino 2021). A single nucleotide polymorphism alters the activity of the renal Na+:Cl- cotransporter and reveals a role for transmembrane segment 4 in chloride and thiazide affinity (Moreno et al. 2004).

About 10 stator (MotA/MotB complexes) are docked around a rotor, and stator recruitment depends on the load, ion motive force, and coupling ion flux. The MotA(M206I) mutation slows motor rotation and decreases the number of docked stators in Salmonella. Suzuki et al. 2019 showed that lowering the external pH improves the assembly of the mutant stators. Neither the collapse of the ion motive force nor a mutation mimicking the proton-binding state inhibited stator localization to the motor. Thus, MotA-Met206 is involved in torque generation and proton translocation, and stator assembly is stabilized by protonation of the stator. Ancestral sequence reconstructions of MotB require MotA and give rise to pmf-dependent motility (Islam et al. 2020). The flagellar motor consists of a rotor and multiple stator units, each of which couples the ion flow through its ion channel with force generation (Terahara et al. 2020). The flagellar building blocks and motor proteins are well conserved among bacterial species, but structural and functional diversity of flagella has been revealed. The structure and function of the flagellar motor of the Gram-positive bacterium, Bacillus subtilis, differ from those of E. coli and Salmonella. The flagellar motor of the B. subtilis BR151MA strain possesses two distinct types of stator complexes, H+-type MotAB and Na+-type MotPS, around the rotor. These two types of stator units dynamically assemble to and disassemble from the rotor in response to environmental changes such as viscosity and external Na+ concentrations (Terahara et al. 2020).

The stator complex, MotA5-MotB2 is the heptameric complex that forms an ion channel. It consists of a ring of five MotA subunits that rotate around a central dimer of MotB subunits (Ridone et al. 2023). TMS3 and TMS4 of MotA combine with the single TMS of MotB to form two separate ion channels within this complex. The ion binding site and ion specificity are known. Ridone et al. 2023 modelled the central MotB dimer using coiled-coil engineering and modelling principles and calculated free energies to identify stable states in the operating cycle of the stator. They found 3 stable coiled-coil states with dimer interface angles of 28 degrees , 56 degrees and 64 degrees. Strategic mutagenesis on the comparative energy of the states were examined, and the motility was correlated with a specific hierarchy of stability between the three states. The results indicated agreement with existing models describing a 36 degrees rotation step of the MotA pentameric ring during the power stroke and provide an energetic basis for the coordinated rotation of the central MotB dimer based on coiled-coil modelling (Ridone et al. 2023). Zinke et al. 2024 have proposed a mechanistic model for the Ton system, emphasizing ExbD duality and the pivotal catalytic role of peptidoglycan. Sequence analysis suggests that this mechanism is conserved in other systems energizing gliding motility and membrane integrity.

Yonekura et al. (2011) presented the first three-dimensional structure of the PomAB torque-generating stator unit analyzed by electron microscopy. The structure of PomAB revealed two arm domains, which contain the PG-binding site, connected to a large base made of the transmembrane and cytoplasmic domains. The arms lean downward to the membrane surface, likely representing a 'plugged' conformation, which would prevent ions leaking through the channel. They proposed a model for how PomAB units are placed around the flagellar basal body to function as torque generators. CryoEM image analysis revealed the overall structure of the Salmonella flagellum, and this structural information made it possible to discuss flagellar assembly and function at the atomic level. Minamino and Kinoshita 2023 described what is known about the structure, assembly, and function of Salmonella flagella.

Gram-negative bacteria operate a multi-protein Ton system to transport essential nutrients like metals and vitamins. This system harnesses the proton motive force at the inner membrane to energize the import through the outer membrane. The periplasmic domain of ExbD is a dynamic dimer switching between two conformations representing the proton channel's open and closed states. This conformational switch is essential for the nutrient uptake by bacteria. The open state of ExbD triggers a disorder to order transition of TonB, enabling TonB to supply energy to the nutrient transporter. The peptidoglycan layer plays an anchoring function in this mechanism (Zinke et al. 2024).

Leu46 of MotB acts as the gate for hydronium ion permeation, which induces the formation of a water wire that may mediate the proton transfer to Asp32 on MotB. The free energy barrier for H3O+ permeation is consistent with the proton transfer rate deduced from the flagellar rotational speed and the number of protons per rotation, suggesting that gating is the rate-limiting step (Nishihara and Kitao 2015). Structure and dynamics of MotA/B with nonprotonated and protonated Asp32 suggested size-dependent ion selectivity. In MotA/B with the nonprotonated Asp32, the A3 segment in MotA maintains a kink whereas protonation induces a straighter shape. Assuming that the cytoplasmic domain not included in the atomic model moves as a rigid body, the protonation/deprotonation of Asp32 is inferred to induce a ratchet motion of the cytoplasmic domain, correlated with the motion of the flagellar rotor (Nishihara and Kitao 2015). The rotational motor, located at the base of the flagellum, is the stator unit complex which conducts cations such as protons (H+) and sodium ions (Na+) down their electrochemical potentials across the cytoplasmic membrane and interacts with the rotor to generate the rotational force. Escherichia coli and Salmonella have the H+-type stator complex, which serves as a transmembrane H+ channel that couples H+ flow through this channel driving torque generation, whereas Vibrio and some Bacillus species have the Na+-type stator complex. Morimoto and Minamino 2023 described how to measure the ion conductivity of the transmembrane stator complex over-expressed in E. coli cells using fluorescent indicators. Intensity measurements of fluorescent indicators using either a fluorescence spectrophotometer or microscope allow quantitative detection of changes in the intracellular ion concentrations due to the ion channel activity of the transmembrane protein complex.

ExbBD forms both hexameric and pentameric complexes that coexist, with the proportion of the hexamers increasing with pH. Channel current measurements and 2D crystallography thus support the existence of and transition between the two oligomeric states in membranes. The hexameric complex has been reported to consist of six ExbB subunits and three ExbD transmembrane helices enclosed within the central channel (Maki-Yonekura et al. 2018). TonB physically interacts with the nutrient-loaded transporter to exert a force that opens an import pathway across the outer membrane. Another group showed that five copies of ExbB are arranged as a pentamer around two copies of ExbD in the complex. The revised stoichiometry has implications for motor function (Celia et al. 2019).

As noted above, each flagellum is a supramolecular motility machine consisting of a bi-directional rotary motor, a universal joint and a helical propeller. The signal transducers transmit environmental signals to the flagellar motor through the cytoplasmic chemotactic signaling pathway. The flagellar motor is composed of a rotor and multiple stator units, each of which acts as a transmembrane proton channel to conduct protons and exert force on the rotor (Minamino et al. 2019). FliG, FliM and FliN form the C ring on the cytoplasmic face of the basal body MS ring made of the transmembrane protein FliF and act as the rotor. The C ring also serves as a switching device that enables the motor to spin in both counterclockwise (CCW) and clockwise (CW) directions. The phosphorylated form of the chemotactic signaling protein CheY binds to FliM and FliN to induce conformational changes of the C ring responsible for switching the direction of flagellar motor rotation from CCW to CW (Minamino et al. 2019).